Candidate Homo sapiens genes, from OCR of the figure and alias matching: IFI16, CGAS, TBK1, IRF3
Candidate Mus musculus genes, from OCR of the figure and alias matching: Cgas, Tbk1, Irf3

Caption: Innate immune evasion strategies of targeting DNA signaling pathway. DNA signaling can be restrained by viral proteins that either interact with IFI16, cGAS, DNA-PK or STING directly or cause their degradation
Paper: Cytosolic and nuclear recognition of virus and viral evasion. Siji Li, et al. Mol Biomed. 2021 Dec;2:30. PMC8607372, F4
Pathway figure: Cytosolic and nuclear recognition of virus and viral evasion
